Curated chemical-gene interactions, Comparative Toxicogenomics Database (part 11 of 12)
Organism: Mus musculus

- the compound inhibits the reaction [lipopolysaccharide, E coli O55-B5 results in increased nitric oxide biosynthetic process], in Macrophages, Cell Line (PMID 25651848)
- the compound inhibits the reaction [Lipopolysaccharides results in increased nitric oxide biosynthetic process], in Lung (PMID 23921197)
- the compound inhibits the reaction [Titanium results in increased nitric oxide biosynthetic process], in Macrophages, Cell Line (PMID 26878849)
- the compound inhibits the reaction [lipopolysaccharide, Escherichia coli O111 B4 results in increased nitric oxide production involved in inflammatory response], in Adrenal Glands (PMID 27052214)
- the compound affects the reaction [Dietary Fats affects nitric-oxide synthase activity], in Heart (PMID 27260466)
- the compound inhibits the reaction [Doxorubicin results in increased ovarian follicle atresia], in Ovarian Follicle (PMID 36925030)
- [Curcumin co-treated with the compound] inhibits the reaction [Benzo(a)pyrene results in increased oxygen binding], in Lung (PMID 25632966)
- the compound inhibits the reaction [Streptozocin results in increased positive regulation of angiogenesis], in Eye, Retina (PMID 39719253)
- SIRT1 protein promotes the reaction [the compound inhibits the reaction [Streptozocin results in increased positive regulation of angiogenesis]], in Eye, Retina (PMID 39719253)
- 6-chloro-2,3,4,9-tetrahydro-1H-carbazole-1-carboxamide inhibits the reaction [the compound inhibits the reaction [Doxorubicin results in increased positive regulation of apoptotic DNA fragmentation]], in Heart (PMID 25665036)
- the compound inhibits the reaction [Doxorubicin results in increased positive regulation of apoptotic DNA fragmentation], in Heart (PMID 25665036)
- sirtinol inhibits the reaction [the compound inhibits the reaction [Doxorubicin results in increased positive regulation of apoptotic DNA fragmentation]], in Heart (PMID 25665036)
- 3-methyladenine promotes the reaction [the compound results in increased positive regulation of apoptotic process], in Brain, Neural Stem Cells, Cell Line, Tumor (PMID 37482209)
- Acetylcysteine inhibits the reaction [the compound results in increased positive regulation of apoptotic process], in Brain, Neural Stem Cells, Cell Line, Tumor (PMID 37482209)
- alpha-naphthoflavone inhibits the reaction [the compound promotes the reaction [enterotoxin B, staphylococcal affects positive regulation of apoptotic process]], in Spleen, Leukocytes, Cells, Cultured (PMID 22646800)
- bafilomycin A1 inhibits the reaction [the compound inhibits the reaction [Streptozocin results in increased positive regulation of apoptotic process]], in Heart (PMID 24889822)
- CASP3 protein affects the reaction [the compound promotes the reaction [enterotoxin B, staphylococcal affects positive regulation of apoptotic process]], in Spleen, Leukocytes, Cells, Cultured (PMID 22646800)
- CASP8 protein affects the reaction [the compound promotes the reaction [enterotoxin B, staphylococcal affects positive regulation of apoptotic process]], in Spleen, Leukocytes, Cells, Cultured (PMID 22646800)
- [Doxorubicin co-treated with the compound] results in increased positive regulation of apoptotic process, in Cell Line, Tumor (PMID 26969377)
- Fluorouracil promotes the reaction [the compound results in increased positive regulation of apoptotic process], in Melanocytes, Cell Line, Tumor (PMID 25936796)
- the compound inhibits the reaction [bisphenol A results in increased positive regulation of apoptotic process], in Kidney, Kidney Tubules, Collecting, Cell Line, Transformed (PMID 32515636)
- the compound inhibits the reaction [enterotoxin B, staphylococcal affects positive regulation of apoptotic process], in Lung, Endothelial Cells, Cells, Cultured (PMID 22646800)
- the compound inhibits the reaction [Glucose affects positive regulation of apoptotic process], in Brain, Microvessels, Endothelial Cells, Cell Line (PMID 23731528)
- the compound inhibits the reaction [[Oxygen deficiency co-treated with Glucose deficiency] results in increased positive regulation of apoptotic process], in Myocardium (PMID 25488258)
- the compound inhibits the reaction [Streptozocin results in increased positive regulation of apoptotic process], in Heart (PMID 24889822)
- the compound inhibits the reaction [Streptozocin results in increased positive regulation of apoptotic process], in Eye, Retina (PMID 39719253)
- the compound promotes the reaction [enterotoxin B, staphylococcal affects positive regulation of apoptotic process], in Spleen, Leukocytes, Cells, Cultured (PMID 22646800)
- the compound promotes the reaction [Fluorouracil results in increased positive regulation of apoptotic process], in Melanocytes, Cell Line, Tumor (PMID 25936796)
- the compound results in decreased positive regulation of apoptotic process, in Kidney (PMID 25954969)
- the compound results in increased positive regulation of apoptotic process, in Melanocytes, Cell Line, Tumor (PMID 25936796)
- the compound results in increased positive regulation of apoptotic process, in Brain, Neural Stem Cells, Cell Line, Tumor (PMID 37482209)
- SIRT1 protein promotes the reaction [the compound inhibits the reaction [Streptozocin results in increased positive regulation of apoptotic process]], in Eye, Retina (PMID 39719253)
- Tamoxifen inhibits the reaction [the compound promotes the reaction [enterotoxin B, staphylococcal affects positive regulation of apoptotic process]], in Spleen, Leukocytes, Cells, Cultured (PMID 22646800)
- tin protoporphyrin IX inhibits the reaction [the compound results in decreased positive regulation of apoptotic process], in Kidney (PMID 25954969)
- TRPM2 protein promotes the reaction [the compound inhibits the reaction [bisphenol A results in increased positive regulation of apoptotic process]], in Kidney, Kidney Tubules, Collecting, Cell Line, Transformed (PMID 32515636)
- VDAC1 protein inhibits the reaction [the compound inhibits the reaction [[Oxygen deficiency co-treated with Glucose deficiency] results in increased positive regulation of apoptotic process]], in Myocardium (PMID 25488258)
- the compound inhibits the reaction [Isoflurane affects positive regulation of apoptotic signaling pathway], in Neurons, Cells, Cultured (PMID 23922164)
- the compound affects positive regulation of autophagosome assembly, in Intestinal Mucosa, Cell Line, Tumor (PMID 26223300)
- the compound promotes the reaction [Dietary Fats results in increased positive regulation of autophagosome assembly], in Intestinal Mucosa (PMID 26223300)
- the compound inhibits the reaction [Streptozocin results in decreased positive regulation of autophagosome maturation], in Heart (PMID 24889822)
- 3-methyladenine inhibits the reaction [the compound results in increased positive regulation of autophagy], in Brain, Neural Stem Cells, Cell Line, Tumor (PMID 37482209)
- Acetylcysteine inhibits the reaction [the compound results in increased positive regulation of autophagy], in Brain, Neural Stem Cells, Cell Line, Tumor (PMID 37482209)
- dorsomorphin inhibits the reaction [the compound affects positive regulation of autophagy], in Myocytes, Cardiac, Cells, Cultured (PMID 23274061)
- the compound affects positive regulation of autophagy, in Heart (PMID 23274061)
- the compound affects positive regulation of autophagy, in Myocytes, Cardiac, Cells, Cultured (PMID 23274061)
- the compound results in increased positive regulation of autophagy, in Brain, Neural Stem Cells, Cell Line, Tumor (PMID 37482209)
- the compound results in increased positive regulation of brown fat cell differentiation, in Adipose Tissue, White (PMID 25761413)
- the compound results in increased positive regulation of brown fat cell differentiation, in Adipose Tissue, White, Stromal Cells, Cells, Cultured (PMID 25761413)
- the compound affects positive regulation of cAMP-dependent protein kinase activity, in Neural Stem Cells, Cell Line (PMID 23105098)
- the compound affects positive regulation of cAMP-dependent protein kinase activity, in Dentate Gyrus (PMID 23105098)
- the compound affects positive regulation of cAMP-dependent protein kinase activity, in Myoblasts, Cell Line (PMID 24330398)
- the compound affects positive regulation of cAMP-dependent protein kinase activity, in 3T3-L1 Cells (PMID 23525482)
- the compound affects positive regulation of cAMP-dependent protein kinase activity, in Heart (PMID 23274061)
- the compound affects positive regulation of cAMP-dependent protein kinase activity, in Myocytes, Cardiac, Cells, Cultured (PMID 23274061)
- the compound metabolite affects positive regulation of cAMP-dependent protein kinase activity, in Liver (PMID 24633463)
- [T0901317 co-treated with the compound] affects positive regulation of cAMP-dependent protein kinase activity, in Liver (PMID 23591747)
- Fulvestrant inhibits the reaction [the compound inhibits the reaction [Hydrogen Peroxide results in increased positive regulation of cell death]], in Myoblasts, Cell Line (PMID 21215799)
- Fulvestrant inhibits the reaction [the compound inhibits the reaction [Paraquat results in increased positive regulation of cell death]], in Myoblasts, Cell Line (PMID 21215799)
- the compound affects positive regulation of cell death, in Dentate Gyrus (PMID 23105098)
- the compound inhibits the reaction [Hydrogen Peroxide results in increased positive regulation of cell death], in Myoblasts, Cell Line (PMID 21215799)
- the compound inhibits the reaction [Methyl Methanesulfonate results in increased positive regulation of cell death], in Myoblasts, Cell Line (PMID 21215799)
- the compound inhibits the reaction [Paraquat results in increased positive regulation of cell death], in Myoblasts, Cell Line (PMID 21215799)
- the compound inhibits the reaction [Rotenone affects positive regulation of cell death], in Neuroglia, Cells, Cultured (PMID 23593274)
- the compound inhibits the reaction [[TNF protein co-treated with Cycloheximide] results in increased positive regulation of cell death], in Intestinal Mucosa, Cell Line (PMID 26187750)
- the compound results in decreased positive regulation of cell death, in Fibroblasts, Cells, Cultured (PMID 25891866)
- the compound results in increased positive regulation of cell death, in RAW 264.7 Cells (PMID 25977379)
- the compound results in increased positive regulation of cell death, in Intestinal Mucosa, Cell Line (PMID 26187750)
- the compound inhibits the reaction [Glucose affects positive regulation of cell migration], in Muscle, Smooth, Vascular, Cells, Cultured (PMID 24659233)
- the compound results in decreased positive regulation of cell migration, in Melanocytes, Cell Line, Tumor (PMID 25936796)
- [the compound co-treated with Glucaric Acid] inhibits the reaction [[Tetradecanoylphorbol Acetate co-treated with 9,10-Dimethyl-1,2-benzanthracene] affects positive regulation of cell population proliferation], in Epidermis, Keratinocytes (PMID 23835587)
- the compound inhibits the reaction [[Tetradecanoylphorbol Acetate co-treated with 9,10-Dimethyl-1,2-benzanthracene] affects positive regulation of cell population proliferation], in Epidermis, Keratinocytes (PMID 23835587)
- the compound results in decreased positive regulation of cell population proliferation, in Melanocytes, Cell Line, Tumor (PMID 25936796)
- the compound results in decreased positive regulation of cell population proliferation, in Intestinal Mucosa (PMID 26223300)
- the compound results in decreased positive regulation of cell population proliferation, in Myoblasts, Cell Line (PMID 21215799)
- the compound results in decreased positive regulation of cell population proliferation, in Colon, Intestinal Mucosa (PMID 25280562)
- the compound inhibits the reaction [Dietary Fats results in increased positive regulation of cell size], in Mammary Glands, Animal, Adipocytes (PMID 29197120)
- the compound inhibits the reaction [Arginine results in increased positive regulation of cellular extravasation], in Pancreas, Leukocytes (PMID 34423886)
- the compound inhibits the reaction [Ceruletide results in increased positive regulation of cellular extravasation], in Pancreas, Leukocytes (PMID 34423886)
- the compound inhibits the reaction [Dextran Sulfate results in increased positive regulation of cellular extravasation], in Colon, Intestinal Mucosa (PMID 26074695)
- the compound inhibits the reaction [lipopolysaccharide, Escherichia coli O111 B4 results in increased positive regulation of cellular extravasation], in Adrenal Glands (PMID 27052214)
- the compound inhibits the reaction [[TNF protein co-treated with Cycloheximide] results in increased positive regulation of cellular respiration], in Intestinal Mucosa, Cell Line, Mitochondria (PMID 26187750)
- the compound affects positive regulation of cellular senescence, in Intestinal Mucosa, Cell Line, Tumor (PMID 26223300)
- the compound inhibits the reaction [Bleomycin results in increased positive regulation of collagen biosynthetic process], in Skin (PMID 25707573)
- the compound inhibits the reaction [IGF1 protein affects positive regulation of collagen biosynthetic process], in Intestines, Fibroblasts, Cells, Cultured (PMID 24782617)
- the compound inhibits the reaction [lipopolysaccharide, Escherichia coli O111 B4 results in increased positive regulation of corticosterone secretion], in Plasma (PMID 27052214)
- the compound inhibits the reaction [enterotoxin B, staphylococcal affects positive regulation of cytokine production involved in inflammatory response], in Lung (PMID 22646800)
- the compound inhibits the reaction [Iron-Dextran Complex results in increased positive regulation of cytolysis], in Liver (PMID 34044072)
- the compound affects positive regulation of embryonic development, in Embryonic Structures, Cells, Cultured (PMID 23293221)
- the compound inhibits the reaction [IGF1 protein affects positive regulation of ERK1 and ERK2 cascade], in Intestines, Fibroblasts, Cells, Cultured (PMID 24782617)
- the compound inhibits the reaction [Streptozocin results in increased positive regulation of ferroptosis], in Eye, Retina (PMID 39719253)
- SIRT1 protein promotes the reaction [the compound inhibits the reaction [Streptozocin results in increased positive regulation of ferroptosis]], in Eye, Retina (PMID 39719253)
- the compound inhibits the reaction [3,4,3',4'-tetrachlorobiphenyl inhibits the reaction [INS protein affects positive regulation of glucose import]], in 3T3-L1 Cells (PMID 24231106)
- Fulvestrant inhibits the reaction [the compound results in increased positive regulation of glutathione peroxidase activity], in Myoblasts, Cell Line (PMID 21215799)
- the compound results in increased positive regulation of glutathione peroxidase activity, in Heart (PMID 25952010)
- the compound results in increased positive regulation of glutathione peroxidase activity, in Brain (PMID 25952010)
- the compound results in increased positive regulation of glutathione peroxidase activity, in Liver (PMID 25952010)
- the compound results in increased positive regulation of glutathione peroxidase activity, in Myoblasts, Cell Line (PMID 21215799)
- the compound inhibits the reaction [enterotoxin B, staphylococcal affects positive regulation of granulocyte colony-stimulating factor production], in Lung (PMID 22646800)
- 6-chloro-2,3,4,9-tetrahydro-1H-carbazole-1-carboxamide inhibits the reaction [the compound inhibits the reaction [manganese chloride results in increased positive regulation of hippocampal neuron apoptotic process]], in CA1 Region, Hippocampal (PMID 34738708)
- the compound inhibits the reaction [manganese chloride results in increased positive regulation of hippocampal neuron apoptotic process], in CA1 Region, Hippocampal (PMID 34738708)
- the compound inhibits the reaction [Streptozocin results in increased positive regulation of histone H3-K9 acetylation], in Heart (PMID 24889822)
- the compound analog inhibits the reaction [Lipopolysaccharides affects positive regulation of inflammatory response], in Macrophages, Cell Line (PMID 23791078)
- the compound inhibits the reaction [enterotoxin B, staphylococcal affects positive regulation of inflammatory response], in Lung (PMID 22646800)
- the compound inhibits the reaction [Rotenone affects positive regulation of inflammatory response], in Microglia, Cell Line (PMID 23593274)
- the compound inhibits the reaction [Streptozocin results in increased positive regulation of inflammatory response], in Eye, Retina (PMID 39719253)
- SIRT1 protein promotes the reaction [the compound inhibits the reaction [Streptozocin results in increased positive regulation of inflammatory response]], in Eye, Retina (PMID 39719253)
- the compound inhibits the reaction [Dietary Fats results in increased positive regulation of insulin secretion], in Serum (PMID 30745416)
- the compound inhibits the reaction [enterotoxin B, staphylococcal affects positive regulation of interleukin-12 production], in Lung (PMID 22646800)
- the compound inhibits the reaction [enterotoxin B, staphylococcal affects positive regulation of interleukin-12 production], in Serum (PMID 22646800)
- the compound inhibits the reaction [Dextran Sulfate affects positive regulation of interleukin-17 production], in Colon (PMID 24548422)
- the compound analog inhibits the reaction [Lipopolysaccharides affects positive regulation of interleukin-1 beta production], in Macrophages, Cell Line (PMID 23791078)
- the compound inhibits the reaction [enterotoxin B, staphylococcal affects positive regulation of interleukin-6 production], in Lung (PMID 22646800)
- the compound inhibits the reaction [enterotoxin B, staphylococcal affects positive regulation of interleukin-6 production], in Serum (PMID 22646800)
- the compound inhibits the reaction [Acetaminophen results in increased positive regulation of JNK cascade], in Liver (PMID 25956474)
- the compound inhibits the reaction [Lipopolysaccharides affects positive regulation of JNK cascade], in Macrophages, Cell Line (PMID 22925919)
- the compound inhibits the reaction [[Lipopolysaccharides results in increased ubiquitination of TRAF6 protein] which affects positive regulation of JNK cascade], in Macrophages, Cell Line (PMID 22925919)
- the compound inhibits the reaction [Doxorubicin affects positive regulation of lipid catabolic process], in Heart (PMID 23695218)
- the compound inhibits the reaction [Doxorubicin affects positive regulation of lipid catabolic process], in Serum (PMID 23695218)
- the compound inhibits the reaction [Streptozocin results in increased positive regulation of lipid catabolic process], in Eye, Retina (PMID 39719253)
- SIRT1 protein promotes the reaction [the compound inhibits the reaction [Streptozocin results in increased positive regulation of lipid catabolic process]], in Eye, Retina (PMID 39719253)
- the compound inhibits the reaction [lipopolysaccharide, Escherichia coli O111 B4 results in decreased positive regulation of lipid storage], in Adrenal Cortex (PMID 27052214)
- the compound inhibits the reaction [Dietary Fats results in increased positive regulation of macrophage chemotaxis], in Mammary Glands, Animal (PMID 29197120)
- the compound inhibits the reaction [[Oxygen deficiency co-treated with Glucose deficiency] results in increased positive regulation of mitochondrial membrane permeability], in Mitochondria, Heart (PMID 25488258)
- VDAC1 protein inhibits the reaction [the compound inhibits the reaction [[Oxygen deficiency co-treated with Glucose deficiency] results in increased positive regulation of mitochondrial membrane permeability]], in Mitochondria, Heart (PMID 25488258)
- the compound inhibits the reaction [Isoflurane affects positive regulation of mitochondrial membrane permeability involved in apoptotic process], in Neurons, Cells, Cultured (PMID 23922164)
- the compound inhibits the reaction [bisphenol A results in increased positive regulation of mitochondrial membrane potential], in Kidney, Kidney Tubules, Collecting, Cell Line, Transformed (PMID 32515636)
- TRPM2 protein promotes the reaction [the compound inhibits the reaction [bisphenol A results in increased positive regulation of mitochondrial membrane potential]], in Kidney, Kidney Tubules, Collecting, Cell Line, Transformed (PMID 32515636)
- [Doxorubicin co-treated with the compound] results in decreased positive regulation of mitotic cell cycle, in Cell Line, Tumor (PMID 26969377)
- the compound results in decreased positive regulation of mitotic cell cycle, in Cell Line, Tumor (PMID 26969377)
- Acetylcysteine inhibits the reaction [the compound results in increased positive regulation of mitotic cell cycle DNA replication], in Brain, Neural Stem Cells, Cell Line, Tumor (PMID 37482209)
- the compound results in increased positive regulation of mitotic cell cycle DNA replication, in Brain, Neural Stem Cells, Cell Line, Tumor (PMID 37482209)
- the compound inhibits the reaction [DMD gene mutant form results in decreased positive regulation of monoatomic ion transmembrane transport], in Muscle, Skeletal (PMID 26930420)
- the compound results in increased positive regulation of muscle cell differentiation, in Myoblasts, Cell Line (PMID 24330398)
- the compound affects positive regulation of muscle hypertrophy, in Myoblasts, Cell Line (PMID 24330398)
- the compound inhibits the reaction [Glucose affects positive regulation of NAD(P)H oxidase activity], in Brain, Microvessels, Endothelial Cells, Cell Line (PMID 23731528)
- [Doxorubicin co-treated with the compound] results in increased positive regulation of necrotic cell death, in Cell Line, Tumor (PMID 26969377)
- the compound affects positive regulation of necrotic cell death, in Neural Stem Cells, Cell Line (PMID 23105098)
- the compound inhibits the reaction [Arginine results in increased positive regulation of necrotic cell death], in Pancreas, Acinar Cells (PMID 34423886)
- the compound inhibits the reaction [Ceruletide results in increased positive regulation of necrotic cell death], in Pancreas, Acinar Cells (PMID 34423886)
- the compound results in increased positive regulation of necrotic cell death, in Cell Line, Tumor (PMID 26969377)
- the compound inhibits the reaction [Isoflurane affects positive regulation of neuron apoptotic process], in Neurons, Cells, Cultured (PMID 23922164)
- the compound inhibits the reaction [Glucose affects positive regulation of NF-kappaB transcription factor activity], in Brain, Microvessels, Endothelial Cells, Cell Line (PMID 23731528)
- PNPLA2 protein promotes the reaction [the compound results in decreased positive regulation of NIK/NF-kappaB signaling], in 3T3-L1 Cells (PMID 24817795)
- the compound inhibits the reaction [enterotoxin B, staphylococcal affects positive regulation of NIK/NF-kappaB signaling], in Lung, Lymphocytes, Cells, Cultured (PMID 22646800)
- the compound inhibits the reaction [norisoboldine inhibits the reaction [TNFSF11 protein results in increased positive regulation of NIK/NF-kappaB signaling]], in RAW 264.7 Cells (PMID 26221077)
- the compound inhibits the reaction [norisoboldine inhibits the reaction [[TNFSF11 protein results in increased positive regulation of NIK/NF-kappaB signaling] which affects the localization of RELA protein]], in RAW 264.7 Cells (PMID 26221077)
- the compound results in decreased positive regulation of NIK/NF-kappaB signaling, in 3T3-L1 Cells (PMID 24817795)
- the compound analog inhibits the reaction [Lipopolysaccharides affects positive regulation of nitric oxide biosynthetic process], in Macrophages, Cell Line (PMID 23791078)
- the compound inhibits the reaction [1-Methyl-4-phenylpyridinium affects positive regulation of nitric oxide biosynthetic process], in Microglia, Cell Line (PMID 23593274)
- the compound inhibits the reaction [Lipopolysaccharides affects positive regulation of nitric oxide biosynthetic process], in Microglia, Cell Line (PMID 23731018)
- the compound inhibits the reaction [Lipopolysaccharides results in increased positive regulation of nitric oxide biosynthetic process], in Microglia, Cell Line (PMID 23942037)
- the compound inhibits the reaction [Rotenone affects positive regulation of nitric oxide biosynthetic process], in Microglia, Cell Line (PMID 23593274)
- the compound inhibits the reaction [norisoboldine results in decreased positive regulation of osteoclast differentiation], in RAW 264.7 Cells (PMID 26221077)
- PRKAA1 gene mutant form inhibits the reaction [the compound results in increased positive regulation of oxygen metabolic process], in Adipose Tissue, White, Stromal Cells, Cells, Cultured (PMID 25761413)
- the compound results in increased positive regulation of oxygen metabolic process, in Adipose Tissue, White (PMID 25761413)
- the compound results in increased positive regulation of oxygen metabolic process, in Adipose Tissue, White, Stromal Cells, Cells, Cultured (PMID 25761413)
- the compound inhibits the reaction [Dinoprost results in increased positive regulation of p38MAPK cascade], in Osteoblasts, Cell Line (PMID 24333336)
- the compound inhibits the reaction [Lipopolysaccharides affects positive regulation of p38MAPK cascade], in Macrophages, Cell Line (PMID 22925919)
- the compound inhibits the reaction [[Lipopolysaccharides results in increased ubiquitination of TRAF6 protein] promotes the reaction [MAP2K6 protein affects positive regulation of p38MAPK cascade]], in Macrophages, Cell Line (PMID 22925919)
- the compound results in decreased positive regulation of p38MAPK cascade, in Microglia, Cell Line (PMID 27093858)
- the compound results in increased positive regulation of peroxisome proliferator activated receptor signaling pathway, in Myoblasts, Cell Line (PMID 18434188)
- the compound inhibits the reaction [Rotenone affects positive regulation of phagocytosis], in Microglia, Cell Line (PMID 23593274)
- the compound affects positive regulation of phosphatidylinositol 3-kinase signaling, in Spleen (PMID 24812660)
- 6-chloro-2,3,4,9-tetrahydro-1H-carbazole-1-carboxamide inhibits the reaction [the compound inhibits the reaction [Doxorubicin results in increased positive regulation of proteasomal protein catabolic process]], in Heart (PMID 25665036)
- the compound inhibits the reaction [Doxorubicin results in increased positive regulation of proteasomal protein catabolic process], in Heart (PMID 25665036)
- sirtinol inhibits the reaction [the compound inhibits the reaction [Doxorubicin results in increased positive regulation of proteasomal protein catabolic process]], in Heart (PMID 25665036)
- the compound inhibits the reaction [Lipopolysaccharides affects positive regulation of protein kinase B signaling], in Macrophages, Cell Line (PMID 22925919)
- the compound inhibits the reaction [[Lipopolysaccharides results in increased ubiquitination of TRAF6 protein] which affects positive regulation of protein kinase B signaling], in Macrophages, Cell Line (PMID 22925919)
- the compound inhibits the reaction [Arginine results in increased positive regulation of protein localization to nucleus], in Pancreas (PMID 34423886)
- the compound inhibits the reaction [[Arginine results in increased positive regulation of protein localization to nucleus] which affects the localization of NFE2L2 protein], in Pancreas (PMID 34423886)
- the compound inhibits the reaction [Ceruletide results in increased positive regulation of protein localization to nucleus], in Pancreas (PMID 34423886)
- the compound inhibits the reaction [[Ceruletide results in increased positive regulation of protein localization to nucleus] which affects the localization of NFE2L2 protein], in Pancreas (PMID 34423886)
- [[[the compound results in increased positive regulation of protein oxidation] which results in increased oxidation of PRKG1 protein] which results in increased vasodilation] which affects regulation of blood pressure, in Blood Vessels (PMID 31116951)
- Acetylcysteine inhibits the reaction [the compound results in increased positive regulation of protein serine/threonine kinase activity], in Intestinal Mucosa, Cell Line, Tumor (PMID 26223300)
- the compound affects positive regulation of protein serine/threonine kinase activity, in Intestinal Mucosa, Cell Line, Tumor (PMID 26223300)
- [the compound co-treated with Dietary Fats] results in increased positive regulation of protein serine/threonine kinase activity, in Intestinal Mucosa (PMID 26223300)
- the compound results in increased positive regulation of protein serine/threonine kinase activity, in Heart (PMID 25394677)
- 6-chloro-2,3,4,9-tetrahydro-1H-carbazole-1-carboxamide inhibits the reaction [the compound inhibits the reaction [Doxorubicin results in increased positive regulation of protein ubiquitination]], in Heart (PMID 25665036)
- the compound inhibits the reaction [Doxorubicin results in increased positive regulation of protein ubiquitination], in Heart (PMID 25665036)
- sirtinol inhibits the reaction [the compound inhibits the reaction [Doxorubicin results in increased positive regulation of protein ubiquitination]], in Heart (PMID 25665036)
- 3-benzyl-7-(2-benzoxazolyl)thio-1,2,3-triazolo(4,5-d)pyrimidine inhibits the reaction [the compound results in increased positive regulation of reactive oxygen species biosynthetic process], in Intestinal Mucosa, Cell Line (PMID 26187750)

Compound: Resveratrol (MeSH D000077185)
